Aequorin-dioxetanone (cpd36286) in ModelSEED biochemistry

formula C20H14Ca3N3O3R4, charge 6; SMILES *Cc1c(NC2(Cc3ccc(*)cc3)OOC2=O)ncc(-c2ccc(*)cc2)n1~[*](~[Ca+2])(~[Ca+2])~[Ca+2]

Synonyms: [aequorin]--dioxetanone; an aequorin 1,2-dioxetan-3-one

MetaCyc Aequorin-dioxetanone

Formed in:
- 3 Ca2+ + Aequorins <=> Aequorin-dioxetanone (rxn40920)
- 3 Ca2+ + [aequorin] <=> Aequorin-dioxetanone (rxn53986)
Consumed in:
- Aequorin-dioxetanone <=> CO2 + Excited-blue-fluorescent-proteins (rxn48493)
- Aequorin-dioxetanone <=> CO2 + [excited state blue fluorescent protein] (rxn53987)